1-((4-cyano-4-pyridin-2-ylpiperidin-1-yl)methyl)-4-oxo-4H-quinolizine-3-carboxylic acid
Mus musculus, Comparative Toxicogenomics Database, MeSH C561237

Interactions in context:
- 1-((4-cyano-4-pyridin-2-ylpiperidin-1-yl)methyl)-4-oxo-4H-quinolizine-3-carboxylic acid binds to and results in increased activity of CHRM1 protein (PMID 21682298)
